ZNF566: pathway-derived functional interactions
Reactome functional interaction network. Organism: Homo sapiens.

- ZNF566 is acted on by [expression control] TFAP2A, TFAP2C.